Target: CLMP
Organism: Homo sapiens
Identifier: Q9H6B4
Protein name: CXADR-like membrane protein

Regulation collected from pathway and interaction resources:
- AR (Androgen receptor) regulates transcription of CLMP [HTRIdb; PMID 20610535]
- FOXP3 (Forkhead box protein P3) regulates transcription of CLMP [HTRIdb; PMID 20554955]
- GATA1 (Erythroid transcription factor) induces transcription of CLMP [ExTRI, NTNU.Curated; PMID 17620326]
- KLF4 (Krueppel-like factor 4) induces transcription of CLMP [ExTRI, GEREDB, NTNU.Curated; PMID 17620326]
- NR1I2 (Nuclear receptor subfamily 1 group I member 2) induces transcription of CLMP [HTRI, HTRIdb, DoRothEA confidence D; PMID 19129222]

Intercellular roles and location: adhesion, cell adhesion, cell surface, intracellular, plasma membrane, plasma membrane transmembrane, tight junction, transmembrane, transmembrane predicted